Left side:
- 1-hexadecanoyl-2-(9Z-octadecenoyl)-sn-glycero-3-phosphocholine: CHEBI:73001; formula C42H82NO8P, charge 0; SMILES CCCCCCCC/C=C\CCCCCCCC(=O)O[C@H](COC(=O)CCCCCCCCCCCCCCC)COP(=O)([O-])OCC[N+](C)(C)C
- H2O [water]: CHEBI:15377; formula H2O, charge 0; SMILES O
Right side:
- 1-hexadecanoyl-sn-glycero-3-phosphocholine: CHEBI:72998; formula C24H50NO7P, charge 0; SMILES CCCCCCCCCCCCCCCC(=O)OC[C@@H](O)COP(=O)([O-])OCC[N+](C)(C)C
- (9Z)-octadecenoate [oleate]: CHEBI:30823; formula C18H33O2, charge -1; SMILES CCCCCCCC/C=C\CCCCCCCC(=O)[O-]
- H(+) [hydron]: CHEBI:15378; formula H, charge 1; SMILES [H+]
Reaction SMILES (left to right): CCCCCCCC/C=C\CCCCCCCC(=O)O[C@H](COC(=O)CCCCCCCCCCCCCCC)COP(=O)([O-])OCC[N+](C)(C)C.[H]O[H]>>CCCCCCCCCCCCCCCC(=O)OC[C@@H](O)COP(=O)([O-])OCC[N+](C)(C)C.CCCCCCCC/C=C\CCCCCCCC(=O)[O-].[H+]
Status: approved, chemically balanced.

Enzymes curated in Swiss-Prot (57 proteins, 13 organisms):
- Cricetulus griseus (Chinese hamster) (Cricetulus barabensis griseus): PLA2G6, 85/88 kDa calcium-independent phospholipase A2 (A0A3L7I2I8; physiological direction left-to-right; experimental; PMID:9079687)
- Homo sapiens (Human): PLA2G10, Group 10 secretory phospholipase A2 (O15496; physiological direction left-to-right; experimental; PMID:12359733, PMID:16962371); PLA2G6, 85/88 kDa calcium-independent phospholipase A2 (O60733; physiological direction left-to-right; experimental; PMID:20886109); PLA2G1B, Phospholipase A2 (P04054; physiological direction left-to-right; experimental; PMID:10681567); PLA2G2A, Phospholipase A2, membrane associated (P14555; physiological direction left-to-right; experimental; PMID:10681567); PLA2G5, Phospholipase A2 group V (P39877; physiological direction left-to-right; experimental; PMID:23533611, PMID:8300559); PLAAT3, Phospholipase A and acyltransferase 3 (P53816; physiological direction left-to-right; experimental; PMID:19615464); PLB1, Phospholipase B1, membrane-associated (Q6P1J6; physiological direction left-to-right; by similarity); PLA2G4D, Cytosolic phospholipase A2 delta (Q86XP0; physiological direction left-to-right; experimental; PMID:14709560); PLA2G15, Lysosomal phospholipase A and acyltransferase (Q8NCC3; physiological direction left-to-right; by similarity); PLA2G2F, Group IIF secretory phospholipase A2 (Q9BZM2; physiological direction left-to-right; experimental; PMID:11112443); PNPLA8, Calcium-independent phospholipase A2-gamma (Q9NP80; physiological direction left-to-right; experimental; PMID:10744668, PMID:15908428, PMID:17213206); PLAAT2, Phospholipase A and acyltransferase 2 (Q9NWW9; physiological direction left-to-right; experimental; PMID:19615464); PLA2G2E, Group IIE secretory phospholipase A2 (Q9NZK7; physiological direction left-to-right; experimental; PMID:10681567); PLAAT4, Phospholipase A and acyltransferase 4 (Q9UL19; physiological direction left-to-right; experimental; PMID:19615464); PLA2G2D, Group IID secretory phospholipase A2 (Q9UNK4; physiological direction left-to-right; experimental; PMID:10455175, PMID:10681567); PLA2G4C, Cytosolic phospholipase A2 gamma (Q9UP65; physiological direction left-to-right; experimental; PMID:9705332)
- Mus musculus (Mouse): Pla2g2a, Phospholipase A2, membrane associated (P31482; physiological direction left-to-right; by similarity); Pla2g5, Phospholipase A2 group V (P97391; physiological direction left-to-right; experimental; PMID:14962950); Pla2g6, 85/88 kDa calcium-independent phospholipase A2 (P97819; physiological direction left-to-right; by similarity); Plb1, Phospholipase B1, membrane-associated (Q3TTY0; physiological direction left-to-right; by similarity); Pla2g4d, Cytosolic phospholipase A2 delta (Q50L43; physiological direction left-to-right; by similarity); Pla2g4c, Cytosolic phospholipase A2 gamma (Q64GA5; physiological direction left-to-right; by similarity); Pnpla8, Calcium-independent phospholipase A2-gamma (Q8K1N1; physiological direction left-to-right; by similarity); Plaat3, Phospholipase A and acyltransferase 3 (Q8R3U1; physiological direction left-to-right; by similarity); Pla2g15, Lysosomal phospholipase A and acyltransferase (Q8VEB4; physiological direction left-to-right; experimental; PMID:16837646); Pla2g2e, Group IIE secretory phospholipase A2 (Q9QUL3; physiological direction left-to-right; by similarity); Pla2g10, Group 10 secretory phospholipase A2 (Q9QXX3; physiological direction left-to-right; by similarity); Pla2g2f, Group IIF secretory phospholipase A2 (Q9QZT4; physiological direction left-to-right; by similarity); Pla2g2d, Group IID secretory phospholipase A2 (Q9WVF6; physiological direction left-to-right; by similarity); Pla2g1b, Phospholipase A2 (Q9Z0Y2; physiological direction left-to-right; by similarity)
- Rattus norvegicus (Rat): Pnpla8, Calcium-independent phospholipase A2-gamma (D3ZRC4; physiological direction left-to-right; by similarity); Plb1, Phospholipase B1, membrane-associated (O54728; physiological direction left-to-right; experimental; PMID:11401559, PMID:9442064, PMID:9442065); Pla2g1b, Phospholipase A2 (P04055; physiological direction left-to-right; experimental; PMID:17158102); Pla2g2a, Phospholipase A2, membrane associated (P14423; physiological direction left-to-right; experimental; PMID:3356705); Pla2g5, Phospholipase A2 group V (P51433; physiological direction left-to-right; by similarity); Plaat3, Phospholipase A and acyltransferase 3 (P53817; physiological direction left-to-right; experimental; PMID:19047760); Pla2g6, 85/88 kDa calcium-independent phospholipase A2 (P97570; physiological direction left-to-right; by similarity); Pla2g15, Lysosomal phospholipase A and acyltransferase (Q675A5; physiological direction left-to-right; by similarity); Pla2g10, Group 10 secretory phospholipase A2 (Q9QZT3; physiological direction left-to-right; by similarity)
- Bos taurus (Bovine): PLA2G1B, Phospholipase A2 (P00593; physiological direction left-to-right; by similarity); PLA2G2A, Phospholipase A2, membrane associated (Q56JZ2; physiological direction left-to-right; by similarity); PLA2G15, Lysosomal phospholipase A and acyltransferase (Q8WMP9; physiological direction left-to-right; by similarity)
- Canis lupus familiaris (Dog) (Canis familiaris): PLA2G1B, Phospholipase A2 (P06596; physiological direction left-to-right; by similarity); PLA2G15, Lysosomal phospholipase A and acyltransferase (Q6XPZ3; physiological direction left-to-right; by similarity)
- Cavia porcellus (Guinea pig): PLB1, Phospholipase B1, membrane-associated (O70320; physiological direction left-to-right; by similarity); PLA2G1B, Phospholipase A2 (P43434; physiological direction left-to-right; by similarity); PLA2G2A, Phospholipase A2, membrane associated (P47711; physiological direction left-to-right; by similarity)
- Equus caballus (Horse): PLA2G1B, Phospholipase A2 (P00594; physiological direction left-to-right; by similarity)
- Monodelphis domestica (Gray short-tailed opossum): PLB1, Phospholipase B1, membrane-associated (Q06HQ7; physiological direction left-to-right; by similarity)
- Oryctolagus cuniculus (Rabbit): PLA2G2A, Phospholipase A2, membrane associated (P14422; physiological direction left-to-right; by similarity); PLB1, Phospholipase B1, membrane-associated (Q05017; physiological direction left-to-right; by similarity); PNPLA8, Calcium-independent phospholipase A2-gamma (Q5XTS1; physiological direction left-to-right; by similarity); PLA2G1B, Phospholipase A2 (Q7M334; physiological direction left-to-right; by similarity)
- Ovis aries (Sheep): PLA2G1B, Phospholipase A2 (P14419; physiological direction left-to-right; by similarity)
- Pongo abelii (Sumatran orangutan) (Pongo pygmaeus abelii): PLAAT3, Phospholipase A and acyltransferase 3 (Q5R611; physiological direction left-to-right; by similarity)
- Sus scrofa (Pig): PLA2G1B, Phospholipase A2, major isoenzyme (P00592; physiological direction left-to-right; by similarity)

Literature: PMID:10681567, PMID:16837646, PMID:9079687, PMID:11112443, PMID:10744668, PMID:14709560, PMID:9442064, PMID:17158102, PMID:17213206, PMID:19047760, PMID:19615464, PMID:10455175

These participants make up RHEA:38779: 1-hexadecanoyl-2-(9Z-octadecenoyl)-sn-glycero-3-phosphocholine + H2O = 1-hexadecanoyl-sn-glycero-3-phosphocholine + (9Z)-octadecenoate + H(+)
Gene Ontology function: GO:0004623 A2-type glycerophospholipase activity
Specific form of: a 1,2-diacyl-sn-glycero-3-phosphocholine + H2O = a 1-acyl-sn-glycero-3-phosphocholine + a fatty acid + H(+) (RHEA:15801)
